Curated chemical-gene interactions, Comparative Toxicogenomics Database
Organism: Homo sapiens

Interactions in context:
- PDXK protein results in increased phosphorylation of the compound (PMID 18346762)
- pyridoxal phosphate gamma-aminobutyric acid inhibits the reaction [PDXK protein results in increased phosphorylation of the compound] (PMID 18346762)

Effects on cell and tissue processes:
- [sodium arsenite affects heterocycle metabolic process] which results in decreased abundance of the compound, in Hep G2 Cells (PMID 38734222)
- [bisphenol AF affects vitamin B6 metabolic process] which results in decreased abundance of the compound, in Hep G2 Cells (PMID 37094511)

Compound: Pyridoxal (MeSH D011730)
